# 3beta-hydroxysteroid-4alpha-carboxylate 3-dehydrogenase (decarboxylating)
EC 1.1.1.170
Class: Oxidoreductases > Acting on the CH-OH group of donors > With NAD+ or NADP+ as acceptor
Systematic name: 3beta-hydroxysteroid-4alpha-carboxylate:NAD(P)+ 3-oxidoreductase (decarboxylating)
Also called: 3beta-hydroxy-4beta-methylcholestenecarboxylate 3-dehydrogenase (decarboxylating); 3beta-hydroxy-4beta-methylcholestenoate dehydrogenase; sterol 4alpha-carboxylic decarboxylase; sterol-4alpha-carboxylate 3-dehydrogenase (decarboxylating) (ambiguous); ERG26 (gene name); NSDHL (gene name)

Reaction
- a 3beta-hydroxysteroid-4alpha-carboxylate + NAD(P)+ = a 3-oxosteroid + CO2 + NAD(P)H

Reactions in KEGG
- Lathosterol + CO2 + 4 H2O + 3 NADP+ <=> Methostenol + 3 Oxygen + 3 NADPH + 3 H+ (R04328)
- 3beta-Hydroxy-4beta-methyl-5alpha-cholest-7-ene-4alpha-carboxylate + NAD+ <=> 4alpha-Methyl-5alpha-cholest-7-en-3-one + CO2 + NADH + H+ (R04483)
- 3beta-Hydroxy-4beta-methyl-5alpha-cholest-7-ene-4alpha-carboxylate + NADP+ <=> 4alpha-Methyl-5alpha-cholest-7-en-3-one + CO2 + NADPH + H+ (R07149)
- 4alpha-Methylzymosterol-4-carboxylate + NADP+ <=> 3-Keto-4-methylzymosterol + NADPH + H+ + CO2 (R07494)
- 3beta-Hydroxysteroid-4alpha-carboxylate + NAD+ <=> 3-Oxosteroid + NADH + CO2 + H+ (R12366)
- 4alpha-Carboxy-5alpha-cholesta-8,24-dien-3beta-ol + NADP+ <=> Zymosterone + NADPH + H+ + CO2 (R12404)
- 3beta-Hydroxysteroid-4alpha-carboxylate + NADP+ <=> 3-Oxosteroid + CO2 + NADPH + H+ (R12406)

Substrates
- 3beta-hydroxysteroid-4alpha-carboxylate; NAD+; NADP+

Products
- 3-oxosteroid; CO2; NADH; NADPH

Pathways
- Steroid biosynthesis (map00100)
- Metabolic pathways (map01100)
- Biosynthesis of secondary metabolites (map01110)

Comment
- The enzyme participates in the biosynthesis of several important sterols such as ergosterol and cholesterol. It is part of a three enzyme system that removes methyl groups from the C-4 position of steroid molecules. The first enzyme, EC 1.14.18.9, 4alpha-methylsterol monooxygenase, catalyses three successive oxidations of the methyl group, resulting in a carboxyl group; the second enzyme, EC 1.1.1.170, catalyses an oxidative decarboxylation that results in a reduction of the 3beta-hydroxy group at the C-3 carbon to an oxo group; and the last enzyme, EC 1.1.1.270, 3beta-hydroxysteroid 3-dehydrogenase, reduces the 3-oxo group back to a 3beta-hydroxyl. If a second methyl group remains at the C-4 position, this enzyme also catalyses its epimerization from 4beta to 4alpha orientation, so it could serve as a substrate for a second round of demethylation. cf. EC 1.1.1.418, plant 3beta-hydroxysteroid-4alpha-carboxylate 3-dehydrogenase (decarboxylating).

Orthologs
- sterol-4alpha-carboxylate 3-dehydrogenase (decarboxylating) (NSDHL, ERG26, K07748): human NSDHL; budding yeast ERG26

History
- EC 1.1.1.170 created 1978, modified 2002, modified 2012, modified 2019

References
- Sharpless KB et al. Biological demethylation of 4,4-dimethyl sterols, Evidence for enzymic epimerization of the 4beta-methyl group prior to its oxidative removal. J Am Chem Soc 91:3394-6 (1969) PMID:5791927
- Rahimtula AD and Gaylor JL. Partial purification of a microsomal sterol 4 -carboxylic acid decarboxylase. J Biol Chem 247:9-15 (1972) PMID:4401584
- Brady DR et al. Mixed function oxidases in sterol metabolism. Source of reducing equivalents. J Biol Chem 255:10624-9 (1980) PMID:7430141
- Gachotte D et al. Characterization of the Saccharomyces cerevisiae ERG26 gene encoding the C-3 sterol dehydrogenase (C-4 decarboxylase) involved in sterol biosynthesis. Proc Natl Acad Sci U S A 95:13794-9 (1998) PMID:9811880
- Caldas H and Herman GE. NSDHL, an enzyme involved in cholesterol biosynthesis, traffics through the Golgi and accumulates on ER membranes and on the surface of lipid droplets. Hum Mol Genet 12:2981-91 (2003) PMID:14506130
